Pathway figure: Mechanisms of cardiotoxicityAbnormalities in action potential duration or conduction velocity are associated with a direct block of ionic currents or inhibition of their trafficking from nucleus to cell membrane
Paper: Toward a broader view of mechanisms of drug cardiotoxicity. Polina Mamoshina, et al. Cell Rep Med. 2021 Mar 16;2(3):100216. PMC7974548, F3
Automatic matches of the figure's words to Homo sapiens gene names (unchecked): ICA1, INA, EGFR, TNF

Caption: Overview of mechanisms of cardiotoxicityAbnormalities in action potential duration or conduction velocity are associated with a direct block of ionic currents or inhibition of their trafficking from nucleus to cell membrane. Multiple pathways can trigger apoptosis, including VEGFR or EGFR inhibition (cardiomyocyte survival), PDGF inhibition (compensatory stress response), DR-induced TNF signaling activation, mitochondrial damage, or elevated ROS levels. α-Adr, VEGFR signaling, or eNOS inhibition affects calcium cycling. AMPK signaling inhibition affects both the mitochondrial fusion-fission cycle and the production of ATP. Serotonin-induced activation of the TGF-β pathway is primarily linked to cardiac fibrosis induction. IKr, rapid delayed rectifier current; INa, inward sodium current; INaL, late inward sodium current; ICaL, L-type calcium current; α-Adr, alpha-adrenergic receptor; VEGFR, vascular endothelial growth factor receptor; EGFR, epidermal growth factor receptor; DRs, death receptors; PDGF, platelet-derived growth factor; 5-HT2β, 5-hydroxytryptamine receptor (serotonin receptor 2B); TNF, tumor necrosis factor; TGF-β, transforming growth factor beta; ROS, reactive oxygen species; CaMKII, calcium/calmodulin-dependent protein kinase II; AMPK, AMP-activated protein kinase; ATP, adenosine triphosphate.
